Text mining of the figure suggests these Homo sapiens genes: STAT1, VV, IRF3, SUMO3

Caption: Effect of SUMO on IFN pathways. In SUMO1-expressing and SUMO3-expressing cells: 1. STAT1 activation by IFN stimuli is inhibited by its SUMOylation []. 2. p53 SUMOylation is required for the induction of apoptosis in VSV infected cells []. 3. IRF3 is SUMOylated, which causes an inhibition of VSV-induced and RABV-induced IFN synthesis. This results in a higher RABV replication []. 4. SUMOylation of MxA in SUMO-expressing cells leads to MxA stabilization and to increased resistance to VSV infection []. 5, 6. SUMO1 (S1) and SUMO3 (S3) have different effects on PKR and eIF-2α activation [].
Paper: Rhabdoviruses, Antiviral Defense, and SUMO Pathway. Faten El Asmi, et al. Viruses. 2018 Dec;10(12):686. PMC6316701, F2
Pathway figure: Effect of SUMO on IFN pathways
